Curated chemical-gene interactions, Comparative Toxicogenomics Database
Organism: Homo sapiens

The compound results in decreased expression of protein:
- BCL2, BID, CCND1, MAPK1, MAPK3, STAT3 (PMID 33609515)

The compound results in increased expression of protein modified form:
- CASP3, CASP8, CASP9, H2AX, PARP1 (PMID 33609515)

The compound results in decreased expression of protein modified form:
- MAPK1, MAPK3, STAT3 (PMID 33609515)

The compound results in increased expression of protein:
- BAX, CEBPB (PMID 33609515)

The compound results in decreased expression of protein mutant form:
- RUNX1, RUNX1T1 (PMID 33609515)

Effects on cell and tissue processes:
- CEBPB protein promotes the reaction [the compound results in increased negative regulation of cell population proliferation], in HL-60 Cells (PMID 33609515)
- the compound results in increased negative regulation of cell population proliferation, in HL-60 Cells (PMID 33609515)
- the compound results in increased negative regulation of cell population proliferation, in K562 Cells (PMID 33609515)
- the compound results in increased negative regulation of cell population proliferation, in THP-1 Cells (PMID 33609515)
- the compound results in increased negative regulation of cell population proliferation, in Jurkat Cells (PMID 33609515)
- the compound results in increased negative regulation of cell population proliferation, in A549 Cells (PMID 33609515)
- the compound results in increased negative regulation of cell population proliferation, in MCF-7 Cells (PMID 33609515)
- the compound results in increased negative regulation of cell population proliferation, in HCT116 Cells (PMID 33609515)
- the compound results in increased negative regulation of cell population proliferation, in HeLa Cells (PMID 33609515)
- the compound results in increased negative regulation of cell population proliferation, in HEK293 Cells (PMID 33609515)
- the compound results in increased negative regulation of cell population proliferation, in Lung, Cell Line, Tumor (PMID 33609515)
- the compound results in increased negative regulation of cell population proliferation, in Mammary Glands, Human, Cell Line, Tumor (PMID 33609515)
- the compound results in increased negative regulation of cell population proliferation, in Cervix Uteri, Cell Line, Tumor (PMID 33609515)
- the compound results in increased negative regulation of cell population proliferation, in Stomach, Cell Line, Tumor (PMID 33609515)
- the compound results in increased negative regulation of cell population proliferation, in Fetus, Liver, Cell Line (PMID 33609515)
- the compound results in increased negative regulation of cell population proliferation, in Human Umbilical Vein Endothelial Cells (PMID 33609515)
- the compound results in increased negative regulation of cell population proliferation, in Myeloid Cells, Cell Line, Tumor (PMID 33609515)
- HSP90AA1 protein promotes the reaction [the compound results in increased negative regulation of cell population proliferation], in HL-60 Cells (PMID 33609515)
- the compound results in increased negative regulation of protein kinase B signaling, in Myeloid Cells, Cell Line, Tumor (PMID 33609515)
- the compound results in increased negative regulation of protein kinase B signaling, in HL-60 Cells, Cell Line, Tumor (PMID 33609515)
- the compound results in increased positive regulation of apoptotic process, in HL-60 Cells (PMID 33609515)
- the compound results in increased positive regulation of apoptotic process, in Myeloid Cells, Cell Line, Tumor (PMID 33609515)
- CEBPB protein promotes the reaction [the compound results in increased positive regulation of granulocyte differentiation], in HL-60 Cells (PMID 33609515)
- the compound results in increased positive regulation of granulocyte differentiation, in HL-60 Cells (PMID 33609515)
- the compound results in increased positive regulation of granulocyte differentiation, in Myeloid Cells, Cell Line, Tumor (PMID 33609515)
- HSP90AA1 protein promotes the reaction [the compound results in increased positive regulation of granulocyte differentiation], in HL-60 Cells (PMID 33609515)

Compound: HDN-1 compound (MeSH C000604217)
